Fursultiamine, pyridoxal phosphate and hydroxocobalamin acetate
KEGG drug D04922
Also called: Vitaneurin (TN)

Properties
* Component: Fursultiamine, Pyridoxal phosphate, Hydroxocobalamin acetate

Efficacy
* Supplement (B vitamin complex)

Cross-references
* PubChem: 17398221
